# 5-Chloro-ortho-toluidine
KEGG compound C19366
Also called: 5-Chloro-o-toluidine

Properties
Formula: C7H8ClN
Exact mass: 141.0345
Mol weight: 141.60

Cross-references
CAS: 95-79-4
PubChem: 124490038
